diphthamide biosynthesis I (archaea)

Organisms with evidence: Pyrococcus horikoshii, Saccharomyces cerevisiae
Source: MetaCyc

Identifier: PWY-6482
Pathway class: Diphthamide Biosynthesis
Expected taxonomic range: Archaea

Reaction steps:
1. S-adenosyl-L-methionine + an L-histidine-[translation elongation factor 2] => a 2-[(3S)-3-amino-3-carboxypropyl]-L-histidine-[translation elongation factor 2] + S-methyl-5'-thioadenosine + H+ (EC 2.5.1.108; RXN-11371)
   enzyme: 2-(3-amino-3-carboxypropyl)histidine synthase [Pyrococcus horikoshii], encoded by dph2 (PH1105); cofactors: a [4Fe-4S] iron-sulfur cluster
   enzyme: 2-(3-amino-3-carboxypropyl)histidine synthase [Saccharomyces cerevisiae], encoded by DPH3 (YBL071W-A) + DPH2 (YKL191W) + DPH1 (YIL103W)
2. 3 S-adenosyl-L-methionine + a 2-[(3S)-3-amino-3-carboxypropyl]-L-histidine-[translation elongation factor 2] => a diphthine-[translation elongation factor 2] + 3 S-adenosyl-L-homocysteine + 3 H+ (EC 2.1.1.98; RXN-14326)
   enzyme: diphthine synthase [Pyrococcus horikoshii], encoded by dph5 (PH0725)
3. a diphthine-[translation elongation factor 2] + ammonium + ATP => H+ + a diphthamide-[translation elongation factor 2] + AMP + diphosphate (EC 6.3.1.14; DIPHTINE--AMMONIA-LIGASE-RXN)
   enzyme: diphthine—ammonia ligase [Saccharomyces cerevisiae], encoded by DPH6 (YLR143W); located in cytosol

Genes (6): dph2, DPH3, DPH2, DPH1, dph5, DPH6
